Reaction: NADH + 5-(Aziridin-1-yl)-2,4-dinitrobenzamide <-> NAD+ + 5-(Aziridin-1-yl)-4-(hydroxyamino)-2-nitrobenzamide (SABIO-RK)

Homo sapiens: NAD(P)H dehydrogenase (quinone) (EC 1.6.5.2), NQO1 (P15559). Source: Catalytic properties of NAD(P)H:quinone oxidoreductase-2 (NQO2), a dihydronicotinamide riboside dependent oxidoreductase (PMID 9367528).
  - NADH + 5-(Aziridin-1-yl)-2,4-dinitrobenzamide => NAD+ + 5-(Aziridin-1-yl)-4-(hydroxyamino)-2-nitrobenzamide; tissue liver; recombinant; pH 7, 37 °C; concentration(5-(Aziridin-1-yl)-2,4-dinitrobenzamide) 0.0001 to 0.002 M, Km(5-(Aziridin-1-yl)-2,4-dinitrobenzamide) 0.00137 ± 7e-05 M, kcat 0.01 s^-1, kcat/Km(5-(Aziridin-1-yl)-2,4-dinitrobenzamide) 7.333 M^-1 s^-1, concentration(NADH) 0.0005 M